TXNDC17 (Homo sapiens): relations recorded in Comparative Toxicogenomics Database
This database curates links between chemicals and genes. Its gene-to-gene pairs are inferred by rule, often only because both genes are linked to the same chemical, so the cited papers may not show a direct effect.

TXNDC17 has its state changed by SLC31A1 [PMID 20851179, 25594011].
TXNDC17 is affected by Lactic Acid [PMID 30851411]; aristolochic acid A [PMID 33212167]; atrazine [PMID 22378314]; bisphenol A [PMID 29275510, 34947998, 35598803, 37567409]; butyric acid [PMID 34581912]; cadmium dichloride [PMID 24527689]; caffeine [PMID 35688186]; cisplatin [PMID 20851179]; cobalt dichloride [PMID 19320972]; copper(II) sulfate [PMID 19549813]; cyclosporin A [PMID 25562108]; diazinon [PMID 22964155]; dicrotophos [PMID 28302478]; dimethylarsinous acid [PMID 16507463]; disodium selenite [PMID 18175754]; diuron [PMID 35967413]; ivermectin [PMID 32959892]; sodium arsenite [PMID 28595984, 34032870]; sunitinib [PMID 31533062]; valproic acid [PMID 23179753, 29154799]; vorinostat [PMID 17593366, 20543569, 27188386].
TXNDC17 is in a complex with TXNRD1.